A glycan

## Properties
* Mass: 324.3 (DAG)
* Composition: (DAG)1 (Gal)1 (Glc)1

## Pathways
* Teichoic acid biosynthesis (map00552)

This glycan is GalGlc-DAG.
KEGG glycan G13188
Also called: (DAG)1 (Gal)1 (Glc)1

## Comment
* Same as: C20906

## References
* Webb AJ et al. Two-enzyme systems for glycolipid and polyglycerolphosphate lipoteichoic acid synthesis in Listeria monocytogenes. Mol Microbiol 74:299-314 (2009) PMID:19682249
* Reichmann NT and Grundling A. Location, synthesis and function of glycolipids and polyglycerolphosphate lipoteichoic acid in Gram-positive bacteria of the phylum Firmicutes. FEMS Microbiol Lett 319:97-105 (2011) PMID:21388439
